Coagulation factor XIIIa

Organism: Homo sapiens
Cofactors: Calcium

Subunits:
Coagulation factor XIII A chain (F13A1, UniProt P00488), EC 2.3.2.13. Factor XIII is activated by thrombin and calcium ion to a transglutaminase that catalyzes the formation of gamma-glutamyl-epsilon-lysine cross-links between fibrin chains, thus stabilizing the fibrin clot. Also cross-link alpha-2-plasmin inhibitor, or fibronectin, to the alpha chains of fibrin.
Coagulation factor XIII B chain (F13B, UniProt P05160)

Reactions catalysed:
Fibrin (loose) => Fibrin (mesh)

Reactions it takes part in:
Coagulation factor XIII => Coagulation factor XIIIa; catalysed by Thrombin